role of ppar-gamma coactivators in obesity and thermogenesis

Organism: Homo sapiens
Source: BioCarta (as imported by the Pathway Interaction Database) ppargpathway

Outcomes:
- fat cell differentiation: positive regulators: TIF2/TRAP220/PPAR-gamma/PBP/RXR
- fatty acid oxidation: positive regulators: RXR/PPAR-gamma/PGC1-alpha/SRC1/CBP/p300
- fatty acid oxidation: negative regulators: TIF2 (NCOA2)

Steps:

Step 1: Gene expression
Product: diacylglycerol lipase (LPL)
Positive regulators: TIF2/TRAP220/PPAR-gamma/PBP/RXR [nucleus]
Where:
  TIF2/TRAP220/PPAR-gamma/PBP/RXR = complex of TIF2 (NCOA2), RXR (RXRA), PPAR-gamma (PPARG), 2 PBP (MED1)

Members (9): CREBBP, EP300, LPL, MED1, NCOA1, NCOA2, PPARG, PPARGC1A, RXRA